Pathway figure: Cholesterol metabolism: from lipidomics to immunology
Paper: Cholesterol metabolism: from lipidomics to immunology. William J. Griffiths, et al. J Lipid Res. 2022 Feb;63(2):100165. PMC8953665, F4
Possible Homo sapiens genes, matched automatically to the figure's text: HMGCR, SOAT2, SOAT1, LDLR, HMGCS1, HMGCS2, FDFT1, LSS, DHCR7, DHCR24, ABCG1, ABCA1, ABCG8, ABCG5, APOE, APOC1, APOC4, APOC2, MYLIP
Possible Mus musculus genes, matched automatically to the figure's text: Hmgcr, Soat2, Soat1, Ldlr, Hmgcs1, Hmgcs2, Fdft1, Lss, Dhcr7, Dhcr24, Abcg1, Abca1, Abcg8, Abcg5, Apoe, Apoc1, Apoc4, Apoc2, Mylip

Caption: Summary of the mechanisms of cholesterol uptake, synthesis, and storage and the involvement of oxysterols and of cholesterol in cholesterol regulation. The cell can take up cholesterol esters via lipoprotein receptors, or cholesterol can be synthesized via the mevalonate pathway under SREBP-2 regulation. Excess cholesterol can be stored as cholesterol esters in lipid droplets or exported by ABC transporters onto lipoprotein particles. Symbols are as indicated in and . Cell compartments are color coded, endoplasmic reticulum light blue, Golgi light gray, endosome-lysosomal compartment gray, and nucleus pale yellow.
